Data on one enzyme class from the literature (BRENDA) (part 3 of 3)
Reaction: UDP-N-acetyl-D-glucosamine + 6-(2-[N-acetyl-beta-D-glucosaminyl]-alpha-D-mannosyl)-beta-D-mannosyl-R = UDP + 6-(2,6-bis[N-acetyl-beta-D-glucosaminyl]-alpha-D-mannosyl)-beta-D-mannosyl-R

Miyoshi, E.; Terao, M.; Kamada, Y. Physiological roles of N-acetylglucosaminyltransferase V (GnT-V) in mice (2012), BMB Rep., 45, 554-559.
Organisms: Mus musculus
Natural substrates and products: UDP-N-acetyl-D-glucosamine + N-acetyl-D-glucosaminyl-1,2-alpha-D-mannosyl-1,3(6)-(N-acetyl-D-glucosaminyl-1,2-alpha-D-mannosyl-1,6(3))-beta-D-mannosyl-1,4-N-acetyl-D-glucosaminyl-R -> UDP + N-acetyl-D-glucosaminyl-1,2-(N-acetyl-D-glucosaminyl-1,6)-1,2-alpha-D-mannosyl-1,3(6)-(N-acetyl-D-glucosaminyl-1,2-alpha-D-mannosyl-1,6(3))-beta-D-mannosyl-1,4-N-acetyl-D-glucosaminyl-R
Function: malfunction (N-acetylglucosaminyltransferase-V-deficient mice are born healthy and lack beta1,6GlcNAc branches on N-glycans, but develop immunological disorders due to T-cell dysfunction at 12-20 months of age); physiological function (enzyme overexpression of in cancer cells enhances the signaling of growth factors such as epidermal growth factor by increasing galectin-3 binding to polylactosamine structures on receptor N-glycans. Enzyme overexpression in Mv1Lu cells enhances the migration of these cells to scratch wounds. GnT-V maintains skin homeostasis by regulating the proliferation of keratinocytes through epidermal growth factor-R signaling)
Expression: up-regulated (the expression of GnT-V is quite low in normal liver tissue but is increased under conditions of chronic hepatitis and liver regeneration)
Source tissue: liver; Mv1Lu cell; skin

Kimura, A.; Terao, M.; Kato, A.; Hanafusa, T.; Murota, H.; Katayama, I.; Miyoshi, E. Upregulation of N-acetylglucosaminyltransferase-V by heparin-binding EGF-like growth factor induces keratinocyte proliferation and epidermal hyperplasia (2012), Exp. Dermatol., 21, 515-519.
Organisms: Mus musculus
Function: malfunction (Mgat5-deficient mouse skin is resistant to 12-O-tetradecanoyl phorbol-13-acetate-induced epidermal thickening. Cell surface epidermal growth factor receptor expression is decreased in Mgat5-deficient mouse keratinocytes); physiological function (a high enzyme expression in keratinocytes contributes to heparin-binding epidermal growth factor-like growth factor-mediated epidermal hyperproliferation by inhibiting endocytosis of epidermal growth factor receptors bearing beta1,6 N-acetylglucosamine on their N-glycans. The enzyme plays a role in epidermal homoeostasis, particularly in hyperproliferative conditions)
Source tissue: keratinocyte; skin

Wei, T.; Liu, Q.; He, F.; Zhu, W.; Hu, L.; Guo, L.; Zhang, J. The role of N-acetylglucosaminyltransferases V in the malignancy of human hepatocellular carcinoma (2012), Exp. Mol. Pathol., 93, 8-17.
Organisms: Homo sapiens
Substrates and products: UDP-N-acetyl-D-glucosamine + N-acetyl-D-glucosaminyl-1,2-alpha-D-mannosyl-1,3(6)-(N-acetyl-D-glucosaminyl-1,2-alpha-D-mannosyl-1,6(3))-beta-D-mannosyl-1,4-N-acetyl-D-glucosaminyl-R -> UDP + N-acetyl-D-glucosaminyl-1,2-(N-acetyl-D-glucosaminyl-1,6)-1,2-alpha-D-mannosyl-1,3(6)-(N-acetyl-D-glucosaminyl-1,2-alpha-D-mannosyl-1,6(3))-beta-D-mannosyl-1,4-N-acetyl-D-glucosaminyl-R
Function: malfunction (enzyme down-regulation inhibits the proliferation, migration and invasion of the Hep-G2 cells); physiological function (N-acetylglucosaminyltransferase V expression is closely associated with metastasis in vivo)
Source tissue: Hep-G2 cell; hepatocellular carcinoma cell
Application: medicine (enzyme expression is positively related with malignancy in HCC. The enzyme is both a differentiation marker and a potential target for the treatment of hepatocellular carcinoma)

Kamada, Y.; Mori, K.; Matsumoto, H.; Kiso, S.; Yoshida, Y.; Shinzaki, S.; Hiramatsu, N.; Ishii, M.; Moriwaki, K.; Kawada, N.; Takehara, T.; Miyoshi, E. N-Acetylglucosaminyltransferase V regulates TGF-beta response in hepatic stellate cells and the progression of steatohepatitis (2012), Glycobiology, 22, 778-787.
Organisms: Mus musculus
Function: physiological function (N-acetylglucosaminyltransferase V (GnT-V) regulates transforming growth factor-beta1 response in hepatic stellate cells and the progression of steatohepatitis through modulating lymphocyte and hepatic stellate cell functions. Excess expression of GnT-V enhances beta1-6GlcNAc branching of N-glycans in transgenic hepatic stellate cells. GnT-V enhances transforming growth factor-beta signaling but decreases collagen I expression in transgenic hepatic stellate cells)

Yang, H.M.; Yu, C.; Yang, Z. N-Acetylglucosaminyltransferase V negatively regulates integrin alpha5beta1-mediated monocyte adhesion and transmigration through vascular endothelium (2012), Int. J. Oncol., 41, 589-598.
Organisms: Homo sapiens
Function: malfunction (decreased enzyme activity due to inflammatory cytokine induction in human monocytes results in enhancement of integrin alpha5beta1-dependent monocyte-vascular endothelium adhesion and transmigration)
Expression: down-regulated (during interferon-gamma-induced inflammation, the level of GnT-V in THP-1 monocytes are significantly decreased)
Source tissue: monocyte; THP-1 cell
Application: medicine (the enzyme is a potential therapeutic target for vascular inflammatory conditions)

Lee, J.K.; Matthews, R.T.; Lim, J.M.; Swanier, K.; Wells, L.; Pierce, J.M. Developmental expression of the neuron-specific N-acetylglucosaminyltransferase Vb (GnT-Vb/IX) and identification of its in vivo glycan products in comparison with those of its paralog, GnT-V (2012), J. Biol. Chem., 287, 28526-28536.
Organisms: Mus musculus
Natural substrates and products: GnT-V can partially compensate for GnT-Vb(IX) activity in vivo; UDP-N-acetyl-D-glucosamine + N-acetyl-D-glucosaminyl-1,2-alpha-D-mannosyl-1,3(6)-(N-acetyl-D-glucosaminyl-1,2-alpha-D-mannosyl-1,6(3))-beta-D-mannosyl-1,4-N-acetyl-D-glucosaminyl-L-Asn -> UDP + N-acetyl-D-glucosaminyl-1,2-(N-acetyl-D-glucosaminyl-1,6)-1,2-alpha-D-mannosyl-1,3(6)-(N-acetyl-D-glucosaminyl-1,2-alpha-D-mannosyl-1,6(3))-beta-D-mannosyl-1,4-N-acetyl-D-glucosaminyl-L-Asn
Function: malfunction (GnT-V null brains lack N-linked, beta(1,6)-glycans but have normal levels of O-Manbeta(1,6)-branched structures); physiological function (GnT-V is involved in synthesizing branched O-mannosyl glycans in brain)
Source tissue: brain

Kim, Y.S.; Ahn, Y.H.; Song, K.J.; Kang, J.G.; Lee, J.H.; Jeon, S.K.; Kim, H.C.; Yoo, J.S.; Ko, J.H. Overexpression and beta-1,6-N-acetylglucosaminylation-initiated aberrant glycosylation of TIMP-1: a double whammy strategy in colon cancer progression (2012), J. Biol. Chem., 287, 32467-32478.
Organisms: Homo sapiens
Function: physiological function concomitant overexpression of tissue inhibitor of metalloproteinase-1 and N-acetylglucosaminyltransferase V directs accelerated tumor growth and cancer progression in vivo and in vitro. Cells with high enzyme expression show higher collagenolytic activity, compared with the mock cells. Membrane type-1-matrix metalloproteinase expression is induced by N-acetylglucosaminyltransferase V overexpression
Localisation: Golgi apparatus
Source tissue: colonic adenocarcinoma cell; WiDr cell

Lee, J.H.; Kang, J.G.; Song, K.J.; Jeon, S.K.; Oh, S.; Kim, Y.S.; Ko, J.H. N-Acetylglucosaminyltransferase V triggers overexpression of MT1-MMP and reinforces the invasive/metastatic potential of cancer cells (2013), Biochem. Biophys. Res. Commun., 431, 658-663.
Organisms: Homo sapiens
Function: physiological function (enzyme that catalyzes the formation of a beta1,6-N-acetylglucosamine side chain to a core mannosyl residue in N-linked glycoproteins. Besides its direct function of producing aberrant glycoproteins, it promotes cancer progression by its involvement in the stimulation of oncoproteins. Enzyme GnT-V guides the transcriptional activation of membrane-type matrix metalloproteinase-1 (MT1-MMP) in cancer cells. The activated MT1-MMP expression has dual effects on cancer progression. It not only promotes proteolytic activity for cancer cells per se, but also leads to the activation of MMP-2. Consequently, the activation of the two MMPs triggered by GnT-V intensifies the invasive potential. Cancer invasion is stimulated by GnT-V-induced activation of both MT1-MMP and MMP-2)
Localisation: Golgi apparatus
Source tissue: Colo-205 cell; colon; colon cancer cell; HeLa cell; Hep-G2 cell; MDA-MB-231 cell; MKN-45 cell; quantitative enzyme expression analysis in cancer cells, overview; WiDr cell
Variants: enzyme downregulation in cancer cells by specific shRNA expression
Cloning: gene MGAT5, quantitative real-time PCR enzyme expression analysis

Bubka, M.; Link-Lenczowski, P.; Janik, M.; Pochec, E.; Litynska, A. Overexpression of N-acetylglucosaminyltransferases III and V in human melanoma cells. Implications for MCAM N-glycosylation (2014), Biochimie, 103, 37-49.
Organisms: Homo sapiens
Natural substrates and products: the MCAM glycoprotein, which is a biomarker of cutaneous melanoma, as a potential target for overexpressed glycosyltransferases; UDP-N-acetyl-D-glucosamine + 6-(2-[N-acetyl-beta-D-glucosaminyl]-alpha-D-mannosyl)-beta-D-mannosyl-R -> UDP + 6-(2,6-bis[N-acetyl-beta-D-glucosaminyl]-alpha-D-mannosyl)-beta-D-mannosyl-R
Metals and ions: Mn2+ (required)
Function: physiological function (N-acetylglucosaminyltransferase V catalyzes the synthesis of the beta1-6 bond between the sugar residue of the donor and alpha1,6-linked mannose of the core of N-glycan. Subsequently, the beta1-6 branch is formed and antennae are initiated)
Localisation: Golgi apparatus
Source tissue: melanoma cell
pH optimum: 6 (assay at)
Temperature optimum: 30 °C (assay at)
Cloning: gene MGAT5, real-time RT-PCR enzyme expression analysis, establishing of human melanoma cell line WM-266-4 with induced stable overexpression of GnT-V, the cells show ncreased amounts of bisected and beta1-6 branched N-glycans on melanoma cell adhesion molecule MCAM/MUC18, but do not display significant differences in viability and capabilities to migrate through an endothelial layer, coexpression with MGAT3 gene, EC 2.4.1.144

Wang, X.; He, H.; Zhang, H.; Chen, W.; Ji, Y.; Tang, Z.; Fang, Y.; Wang, C.; Liu, F.; Shen, Z.; Qin, J.; Zhu, Y.; Liu, H.; Xu, J.; Gu, J.; Qin, X.; Sun, Y. Clinical and prognostic implications of beta1,6-N-acetylglucosaminyltransferase V in patients with gastric cancer (2013), Cancer Sci., 104, 185-193.
Organisms: Homo sapiens
Function: physiological function (enzyme expression is involved in the development of various cancers and their progression, through altering N-glycan branching, associations between MGAT5 expression and clinicopathologic features, overview. Kaplan-Meier survival analysis indicates that the overall survival of gastric cancer patients with low intratumoral MGAT5 expression is significantly poorer than those patients with high MGAT5 intratumoral expression)
Localisation: Golgi apparatus
Source tissue: gastric adenocarcinoma cell (immunohistochemic analysis of 313 clinical samples, overview); stomach (non-tumor tissue shows strong expression of MGAT5, immunohistochemic analysis)
Application: diagnostics (the enzyme is useful as diagnostic marker for gastric adenocarcinomas: low intratumoral MGAT5 density is associated with poor differentiation, N classification, TNM stage, and Kiel stage, and is an independent prognosticator for poor overall survival. The combination of intratumoral MGAT5 expression and TNM or Kiel staging systems has a better predictive power for overall survival. Applying the prognostic value of intratumoral MGAT5 density to TNM stage III+IV and Kiel stage IIIB+IV groups shows a better risk stratification for overall survival in patients with late-stage gastric cancer, overview)

Huang, C.; Huang, M.; Chen, W.; Zhu, W.; Meng, H.; Guo, L.; Wei, T.; Zhang, J. N-acetylglucosaminyltransferase V modulates radiosensitivity and migration of small cell lung cancer through epithelial-mesenchymal transition (2015), FEBS J., 282, 4295-4306.
Organisms: Homo sapiens
Function: malfunction (inhibition of enzyme Gnt-V increases the radiosensitivity of cancer cells. Increased enzyme activity leads to the radiosensitivity and migration of small cell lung cancer cells by inducing epithelial-mesenchymal transition. Overexpression of Gnt-V leads to a further increase in the relative viable cell number and survival fraction with a decrease in apoptosis rate and Bax/Bcl-2 ratio, when the cells are treated with irradiation. Downregulation of Gnt-V increased E-cadherin but suppressed ZEB2, vimentin and N-cadherin expression, while upregulation of enzyme levels leads to the downregulation of E-cadherin and upregulation of ZEB2, vimentin and N-cadherin at both the protein and mRNA levels); beta1,6-N-acetylglucosaminyltransferase V (GnT-V) is encoded by ets-1, a transcriptional factor which also regulates several enzymes associated with cell invasion and metastasis; physiological function (expression of enzyme Gnt-V correlates with the N stage in patients with small cell lung cancer. Increased enzyme activity leads to the radiosensitivity and migration of small cell lung cancer cells by inducing epithelial-mesenchymal transition. Gnt-V regulates the expression of epithelial and mesenchymal markers in SCLC cells)
Localisation: Golgi apparatus
Source tissue: H-146 cell; H-1688 cell; small cell lung cancer cell
Variants: silencing of the enzyme by expression of short hairpin RNAs specific to Gnt-V in small cell lung cancer cell lines H1688 and H146
Application: an elevation of enzyme Gnt-V activity leads to radiosensitivity and migration of small cell lung cancer cells by inducing epithelial-mesenchymal transition, EMT, thereby highlighting Gnt-V as a potential therapeutic target for the prevention of EMT-associated tumour radioresistance and migration

Liu, J.; Liu, H.; Zhang, W.; Wu, Q.; Liu, W.; Liu, Y.; Pan, D.; Xu, J.; Gu, J. N-acetylglucosaminyltransferase V confers hepatoma cells with resistance to anoikis through EGFR/PAK1 activation (2013), Glycobiology, 23, 1097-1109.
Organisms: Homo sapiens
Function: malfunction (Mgat5 overexpression increases p21-activated kinase 1 (PAK1) expression and upregulated beta-1-6-GlcNAc branched N-glycosylation. Mgat5 overexpression promotes anchorage-independent growth and inhibits anoikis in hepatoma cells. shRNA-mediated PAK1 knockdown and kinase inactivation with kinase dead mutant PAK1 K299R coexpression or allosteric inhibitor P21-activated kinase inhibitor III (IPA3) treatment reverses anoikis resistance in Mgat5-overexpressed hepatoma cells. Knockdown of Mgat5 reduces EGFR/PAK1-dependent anoikis resistance, which can be reversed by PAK1 T423E); physiological function (elevated expression and activity of N-acetylglucosaminyltransferase V in hepatocellular carcinoma is a common early event involved in tumor invasion during hepatocarcinogenesis. EGFR/PAK1 signaling dominates Mgat5-induced resistance of hepatoma cells to anoikis)
Source tissue: Hep-G2 cell (the cells show lower enzyme activity); hepatocellular carcinoma cell; Huh-7 cell (the cells show lower enzyme activity)
Variants: L188R (site-directed mutagenesis, inactive mutant); generation of a stable BEL7404 Tet-on-Mgat5 cell line in which human Mgat5 can be specifically induced by doxycycline to explore functional alterations after Mgat5 overexpression
Cloning: Huh7 and HepG2 cells are transiently transfected by both Mgat5 expression vector plasmid and empty vector plasmid as a control

Abdel Rahman, A.; Ryczko, M.; Nakano, M.; Pawling, J.; Rodrigues, T.; Johswich, A.; Taniguchi, N.; Dennis, J. Golgi N-glycan branching N-acetylglucosaminyltransferases I, V and VI promote nutrient uptake and metabolism (2015), Glycobiology, 25, 225-240.
Organisms: Homo sapiens
Natural substrates and products: UDP-N-acetyl-D-glucosamine + 6-(2-[N-acetyl-beta-D-glucosaminyl]-alpha-D-mannosyl)-beta-D-mannosyl-R -> UDP + 6-(2,6-bis[N-acetyl-beta-D-glucosaminyl]-alpha-D-mannosyl)-beta-D-mannosyl-R
Function: metabolism (the enzyme is involved in the N-glycan-branching pathway, regulation of cellular metabolite levels by Mgat5, overview)
Variants: GlcNAc and tet-induced Mgat5 increases the levels of many metabolites in HeLa cells, and HEK293 cells, and tet-induced Mgat5 changes in the N-glycan distributions, N-glycans profiles of transgenic HeLa and HEK-293 cells, overview. Tet-inducible Mgat5 enhances amino acid uptake and growth in nutrient-poor conditions and complex-type N-glycan branching in HEK293 Mgat5 clones. Up-regulation of Mgat5 in HEK293 cells stimulates amino acid uptake and increases metabolite levels under low Gln/Glc culture conditions
pH optimum: 6.5 (assay at)
Temperature optimum: 37 °C (assay at)
Cloning: gene MGAT5, recombinant tet-inducible expression of Flag-tagged GlcNAcT-V in HeLa and HEK293 cells. Tet-induced Mgat5 HEK293 cells display a 2fold increase in tri-antennary and a 2fold increase in tetraantennary N-glycans

Dong, Z.; Zuber, C.; Pierce, M.; Stanley, P.; Roth, J. Reduction in Golgi apparatus dimension in the absence of a residential protein, N-acetylglucosaminyltransferase V (2014), Histochem. Cell Biol., 141, 153-164.
Organisms: Cricetulus griseus, Rattus norvegicus
Substrates and products: UDP-N-acetyl-D-glucosamine + octyl 6-O-[2-O-(2-acetamido-2-deoxy-beta-D-glucopyranosyl)-alpha-D-mannopyranosyl]-beta-D-glucopyranoside a synthetic trisaccharide acceptor; products: UDP + [Cricetulus griseus, Rattus norvegicus]
Function: malfunction absense of the enzyme is due to a base insertion at nucleotide 822 of the Magt5 gene that shifts the open reading frame. A 155 amino acid truncated GlcNAcT-V (instead of a full length 740 amino acid enzyme) may be synthesized, which consists of the cytosolic and transmembrane domains and a short piece of the stem region, the truncated enzyme is degenerated. Lack of the enzyme protein causes a reduction in Golgi volume density in Lec4A cells, this can be reversed by stable transfection of Lec4A cells with a cDNA encoding Mgat5. No effect on Golgi volume density is observed in CHO Lec1 cells that contain enzymatically active GlcNAcT-V, but cannot synthesize beta1,6-branched glycans due to an inactive GlcNAcT-I in their Golgi apparatus. The structure of the Golgi apparatus in cells stably transfected and therefore overexpressing different glycosyltransferases appears normal [Cricetulus griseus, Rattus norvegicus]
Localisation: Golgi apparatus [Cricetulus griseus, Rattus norvegicus]
Source tissue: CHO cell [Cricetulus griseus]; CHO-Lec4 cell [Cricetulus griseus]
Variants: generation of cell line Lec4A lacking N-acetylglucosaminyltransferase V activity and protein in the Golgi apparatus [Cricetulus griseus]
Temperature optimum: 37 assay at [Cricetulus griseus, Rattus norvegicus]
Cloning: gene MGAT5, overexpression in CHO cells and Lec4 cells from Cricetulus griseus [Rattus norvegicus]
pH Optimum: 6.5 assay at [Cricetulus griseus, Rattus norvegicus]

Xu, Q.; Wang, W.; Qu, C.; Gu, J.; Yin, H.; Jia, Z.; Song, L.; Du, Y. Chitosan oligosaccharides inhibit epithelial cell migration through blockade of N-acetylglucosaminyltransferase V and branched GlcNAc structure (2017), Carbohydr. Polym., 170, 241-246 .
Organisms: Homo sapiens
Substrates and products: branched N-glycans modified by GnT-V are evaluated by lectin blot analysis. The reactivities with Datura stramonium lectin (DSA) or leuko-agglutinating phytohemagglutinin (L4-PHA lectin), which specifically recognize, that branched N-glycans are clearly increased in the GnT-V transfectants compared to the control cells; products: (not stated)
Inhibitors (-): chitosan oligosaccharides (COS) with a degree of polymerization (DP) of 2-6 inhibit breast epithelial cell migration through downregulation of GnT-V and its products, branched N-glycans. Antimetastatic potency of COS and the underlying mechanism, overview. COS may serve as a potential therapeutic candidate for the treatment of metastatic breast cancer. Glycosyltransferase-modified N-glycan structures can modulate cell migration and thereby cancer metastasis as well
Function: malfunction GnT-V overexpression greatly promotes cell migration in the transfectants by using wound healing assay. But the induction in the cell migration is significantly suppressed by an addition of chitosan oligosaccharides (COS)
Expression: chitosan oligosaccharides (COS) inhibit the protein expression of GnT-V in a dose dependent manner (down-regulated)
Source tissue: breast cancer cell epithelial and metastatic; MCF-10A cell
Cloning: stable overexpression of N-acetylglucosaminyltransferase V (GnT-V) in breast cancer MCF-10A cell line
Application: drug development COS may serve as a potential therapeutic candidate for the treatment of metastatic breast cancer

BRENDA reference 759306
Organisms: Homo sapiens
Function: malfunction (inhibition of N-acetylglucosaminyltransferase V enhances the cetuximab-induced radiosensitivity of nasopharyngeal carcinoma (NPC) cells likely through EGFR N-glycan alterations. Cetuximab is an epidermal growth factor receptor (EGFR) inhibitor used as a radiosensitizer in the treatment of NPC. The half-maximal inhibitory concentration (IC50) of cetuximab in CNE-1 and CNE-2 cells is 0.717 and 1.244 mg/ml, respectively); physiological function (N-acetylglucosaminyltransferase V (GnT-V) catalyzes the formation of the N-linked beta-1-6 branching of oligosaccharides adding GlcNAc to beta-1,6-linked branches)
Source tissue: CNE-1 cell; CNE-2 cell; HNE-1 cell; CNE-2 cells express 7.5fold and 2.30fold higher levels of GnT-V mRNA and protein than HNE-1 cells, and CNE-1 cells express 1.41fold and 1.36fold higher levels of GnT-V mRNA and protein than HNE-1 cells; nasopharyngeal carcinoma cell
Variants: GnT-V is used as a molecular target to further sensitize cetuximab-treated nasopharyngeal carcinoma (NPC) cells to radiation. Development of GnT-V-suppressed cell models, denoted CNE1-1564, CNE1-2224, CNE2-1564 and CNE2-2224. Lentivirus-mediated shRNA inhibits GnT-V mRNA and protein expression in NPC cell lines. The expression levels of GnTV-V mRNA in these cell models were 36.3%, 33.9%, 42% and 35.5% of the levels found in the control groups, respectively. Similarly, the GnT-V protein levels in the CNE1-1564, CNE1-2224, CNE2-1564 and CNE2-2224 cell models are decreased by 60.13%, 59.89%, 43.67% and 46.18%, respectively. GnT-V expression and depletion of GnT-V in nasopharyngeal carcinoma cells, phenotypes, overview. Changes in the radiosensitivity of CNE-1 and CNE-2 cells are also related to PI3K/Akt signaling. The total Akt level does not vary among the different groups, but the phospho-Akt and phospho-PI3K levels present differences: the phospho-Akt and phospho-PI3K levels in CNE2-1564 and CNE2-2224 cells are lower than those in CNE-2-NC, and the levels detected in CNE2-1564/cetuximab and CNE2-2224/cetuximab are lower than those found in CNE2-1564 and CNE2-2224 cells. CNE2-NC/cetuximab cells present reduced levels of phospho-Akt and phospho-PI3K compared with CNE2-NC cells. The CNE-1 cells present similar results. In brief, the irradiation-induced alteration of beta-1,6 branches on the EGFR might influence PI3K/AKT signaling
Cloning: gene MGAT5, recombinant expression of enzyme Gnt-V in CNE-1 and CNE-2 cells using the lentiviral transfection method
Application: medicine (radiotherapy combining GnT-V down-regulation and cetuximab decelerates tumor growth)

Song, K.J.; Jeon, S.K.; Moon, S.B.; Park, J.S.; Kim, J.S.; Kim, J.; Kim, S.; An, H.J.; Ko, J.H.; Kim, Y.S. Lectin from Sambucus sieboldiana abrogates the anoikis resistance of colon cancer cells conferred by N-acetylglucosaminyltransferase V during hematogenous metastasis (2017), Oncotarget, 8, 42238-42251 .
Organisms: Homo sapiens
Natural substrates and products: UDP-N-acetyl-alpha-D-glucosamine + beta-D-GlcNAc-(1->2)-[beta-D-GlcNAc-(1->4)]-alpha-D-Man-(1->3)-[beta-D-GlcNAc-(1->2)-alpha-D-Man-(1->6)]-beta-D-Man-(1->4)-beta-D-GlcNAc-(1->4)-beta-D-GlcNAc-N-Asn-[protein] -> UDP + beta-D-GlcNAc-(1->2)-[beta-D-GlcNAc-(1->4)]-alpha-D-Man-(1->3)-[beta-D-GlcNAc-(1->2)-[beta-D-GlcNAc-(1->6)]-alpha-D-Man-(1->6)]-beta-D-Man-(1->4)-beta-D-GlcNAc-(1->4)-beta-D-GlcNAc-N-Asn-[protein]; UDP-N-acetyl-alpha-D-glucosamine + beta-D-GlcNAc-(1->2)-[beta-D-GlcNAc-(1->4)]-alpha-D-Man-(1->3)-[beta-D-GlcNAc-(1->2)-alpha-D-Man-(1->6)]-beta-D-Man-(1->4)-beta-D-GlcNAc-(1->4)-beta-D-GlcNAc-N-Asn-[TIMP-1] -> UDP + beta-D-GlcNAc-(1->2)-[beta-D-GlcNAc-(1->4)]-alpha-D-Man-(1->3)-[beta-D-GlcNAc-(1->2)-[beta-D-GlcNAc-(1->6)]-alpha-D-Man-(1->6)]-beta-D-Man-(1->4)-beta-D-GlcNAc-(1->4)-beta-D-GlcNAc-N-Asn-[TIMP-1]
Function: malfunction (overexpression of N-acetylglucosaminyltransferase V protects detached cancer cells from apoptotic death, and suppression or knockout of the gene sensitized cancer cells to the apoptotic death. The gene overexpression also stimulates anchorage-dependent as well as anchorage-independent colony formation of cancer cells following anoikis stress treatments); physiological function (N-acetylglucosaminyltransferase V (GnT-V) is a Golgi-located enzyme that catalyzes the branching of the beta1,6-N-acetylglucosamine side chain to the core mannosyl residue of N-linked glycan. N-acetylglucosaminyltransferase V confers anoikis resistance to colon cancer cells during hematogenous metastasis. This resistance is abolished by the lectin from Sambucus sieboldiana, treatment with the lectin significantly sensitizes anoikis-induced cancer cell deaths in vitro as well as in vivo. Anoikis is a form of anchorage-dependent apoptosis, and cancer cells adopt anokis-resistance molecular machinery to conduct metastasis. The MGAT5 gene is a key modulator of anoikis resistance, MGAT5-stimulated anoikis resistance is validated in clinical specimens by correlating the MGAT5 mRNA levels to the cancer stage. MGAT5 potentiates anchorage-dependent and -independent growth following anoikis stress. Glycan profiling identifies unique N-glycan structural features involved in anoikis resistance)
Localisation: Golgi apparatus
Source tissue: colonic cancer cell; HT-29 cell; LoVo cell; transcriptome analysis. Overexpression of the MGAT5 gene has been found in various tumor cells and tissues; SW-480 cell; WiDr cell
Variants: MGAT5 gene knockout in HT-29 cells using CRISPR/Cas9
Cloning: gene expression profiling of cells is conducted by DNA microarray analysis

Enzyme: EC 2.4.1.155: alpha-1,6-mannosyl-glycoprotein 6-beta-N-acetylglucosaminyltransferase.
Miyoshi 2012, Names used: GnT-V; Mgat5; N-acetylglucosaminyltransferase V
Kimura 2012, Names used: GnT-V; Mgat5; N-acetylglucosaminyltransferase-V
Wei 2012, Names used: GnT-V; N-acetylglucosaminyltransferase V
Kamada 2012, Names used: GnT-V; N-acetylglucosaminyltransferase V
Yang 2012, Names used: GnT-V; N-acetylglucosaminyltransferase V
Lee 2012, Names used: GnT-V; N-acetylglucosaminyltransferase V
Kim 2012, Names used: GnT-V; Mgat5; N-acetylglucosaminyltransferase-V
Lee 2013, Protein: MGAT5 (Q09328) (gene MGAT5)
Lee 2013, Names used: GnT-V; N-acetylglucosaminyltransferase V
Bubka 2014, Protein: MGAT5 (Q09328)
Bubka 2014, Names used: GnT-IV; Golgi beta-1,4-mannosyl-glycoprotein 4-beta-N-acetylglucosaminyltransferase V
Wang 2013, Protein: MGAT5 (Q09328) (Chinese gastric adenocarcinoma patients, gene MGAT5)
Wang 2013, Names used: beta1, 6-N-acetylglucosaminyltransferase V; Mgat5
Huang 2015, Protein: gene ets-1
Huang 2015, Names used: GnT-V; N-acetylglucosaminyltransferase V
Liu 2013, Protein: MGAT5 (Q09328) (gene MGAT5)
Liu 2013, Names used: Mgat5; N-acetylglucosaminyltransferase V
Abdel Rahman 2015, Protein: MGAT5 (Q09328) (gene MGAT5)
Abdel Rahman 2015, Names used: GnT-V; Mgat5; N-acetylglucosaminyltransferase V
Dong 2014, Protein: MGAT5 (P97259) (gene MGAT5) [Cricetulus griseus]; Mgat5 (Q08834) (gene MGAT5) [Rattus norvegicus]
Dong 2014, Names used: Glc-NAcT-V [Cricetulus griseus, Rattus norvegicus]; GlcNAcT-V [Cricetulus griseus, Rattus norvegicus]; Mgat5 [Cricetulus griseus, Rattus norvegicus]; N-acetylglucosaminyltransferase V [Cricetulus griseus, Rattus norvegicus]
Xu 2017, Protein: MGAT5 (Q09328)
Xu 2017, Names used: GnT-V; Mgat5; N-acetylglucosaminyltransferase V
BRENDA reference 759306, Protein: MGAT5 (Q09328)
BRENDA reference 759306, Names used: beta-1,6-N-acetylglucosaminyltransferase V; Mgat5; N-acetylglucosaminyltransferase V
Song 2017, Protein: MGAT5 (Q09328)
Song 2017, Names used: GnT-V; Mgat5; N-acetylglucosaminyltransferase V